transcription elongation factor SPT5
KEGG ortholog K15172
Symbol: SUPT5H, SPT5

[Pathways]
Viral life cycle - HIV-1 (map03250)

[Functional classification]
KEGG Orthology (KO) > Brite Hierarchies > Protein families: genetic information processing > Transcription machinery
KEGG Orthology (KO) > Brite Hierarchies > Protein families: genetic information processing > Messenger RNA biogenesis
Transcription machinery > Eukaryotic type > RNA polymerase II system > Other transcription-related factors > Transcription elongation factors
Transcription machinery > Eukaryotic type > RNA polymerase I system > Other transcription-related factors > Transcription elongation factors
Messenger RNA biogenesis > Eukaryotic type > mRNA processing factors > 3' end processing > DRB sensitivity inducing factor (DSIF) complex

[Genes in model organisms]
Homo sapiens (human): SUPT5H
Mus musculus (house mouse): Supt5
Drosophila melanogaster (fruit fly): Spt5
Caenorhabditis elegans (nematode): spt-5
Saccharomyces cerevisiae (budding yeast): SPT5
Arabidopsis thaliana (thale cress): AT2G34210, GTA2
Rattus norvegicus (rat): Supt5h
Danio rerio (zebrafish): supt5h
Schizosaccharomyces pombe (fission yeast): spt5
Oryza sativa japonica (Japanese rice): 4340446

[References]
Wada T et al. DSIF, a novel transcription elongation factor that regulates RNA polymerase II processivity, is composed of human Spt4 and Spt5 homologs. Genes Dev 12:343-56 (1998) PMID:9450929
Lindstrom DL et al. Dual roles for Spt5 in pre-mRNA processing and transcription elongation revealed by identification of Spt5-associated proteins. Mol Cell Biol 23:1368-78 (2003) doi:10.1128/MCB.23.4.1368-1378.2003
Hirtreiter A et al. Spt4/5 stimulates transcription elongation through the RNA polymerase clamp coiled-coil motif. Nucleic Acids Res 38:4040-51 (2010) doi:10.1093/nar/gkq135
